Relations of Homo sapiens TYMP in Recon X, through Pathway Commons
Pathway Commons derived these pairs by rule from the database's reactions. Any PMIDs belong to those reactions, and may not test the pair.

TYMP catalyses a step that follows the step catalysed by DPYD [PMID 718961, 1512248, 7028324, 8221682, 9693094]; MTHFS [PMID 718961, 3023765, 7028324, 9693094]; NT5C [PMID 718961, 4291247, 7028324, 9693094]; PNP [PMID 718961, 6087295, 7028324, 9305963, 9693094, 11278417 and 2 more]; SLC28A3 [PMID 718961, 7028324, 9693094, 12856181]; SLC29A1 [PMID 718961, 7028324, 9693094, 10722669, 12838422, 14607828]; SLC29A2 [PMID 718961, 7028324, 9693094, 10722669, 12006583, 12838422]; SLC29A3 [PMID 718961, 2925670, 7028324, 9693094, 12838422, 15701636]; ST20 [PMID 718961, 3023765, 7028324, 9693094]; UPP2 [PMID 718961, 6087295, 7028324, 9305963, 9693094, 11278417 and 1 more].
TYMP catalyses a step that precedes the step catalysed by DPYD [PMID 718961, 1512248, 1590793, 7028324, 7284378, 8221682 and 2 more]; MTHFS [PMID 718961, 3023765, 7028324, 9693094]; PNP [PMID 718961, 6087295, 7028324, 9305963, 9693094, 11278417 and 2 more]; SLC29A1 [PMID 718961, 7028324, 9693094, 10722669, 12838422, 14607828]; SLC29A2 [PMID 718961, 7028324, 9693094, 12006583, 12838422]; SLC29A3 [PMID 718961, 2925670, 7028324, 9693094, 12838422, 15701636]; ST20 [PMID 718961, 3023765, 7028324, 9693094]; TK1 [PMID 718961, 7028324, 9693094]; TK2 [PMID 718961, 7028324, 9693094]; UPP2 [PMID 718961, 6087295, 7028324, 9305963, 9693094, 11278417 and 1 more].
TYMP controls consumption of 2-deoxy-D-ribofuranose 1-phosphate(2-) [PMID 718961, 1590793, 7028324, 7284378, 9693094, 14725767]; thymidine [PMID 718961, 1590793, 7028324, 7284378, 9693094, 11103787]; thymine [PMID 718961, 1590793, 7028324, 7284378, 9693094, 14725767].
TYMP controls production of 2-deoxy-D-ribofuranose 1-phosphate(2-) [PMID 718961, 7028324, 9693094]; thymidine [PMID 718961, 1590793, 7028324, 7284378, 9693094, 14725767]; thymine [PMID 718961, 1590793, 7028324, 7284378, 9693094, 11103787].